Reaction: 6 Phenylhexanoic acid [side 1] = 6 Phenylhexanoic acid [side 2]
Mass and charge balanced. Transport between compartments.

The same reaction in each source database:
- BiGG: 6 Phenylhexanoic acid [model boundary] = 6 Phenylhexanoic acid [extracellular]
- BiGG: 6 Phenylhexanoic acid [periplasm] = 6 Phenylhexanoic acid [extracellular]

Names: 6 Phenylhexanoic acid exchange; 6 Phenylhexanoic transport via diffusion extracellular to periplasm

Source identifiers: BiGG EX_phehxa_e, BiGG PHEHXAtexi
MetaNetX MNXR157017
